# sel-10 (F-box/WD repeat-containing protein sel-10)

Organism: Caenorhabditis elegans
Source: UbiBrowser, known E3 ligase substrates

E3 family: F-box

Substrates (1):
- lin-41 (Protein lin-41): Elimination of LIN-41 requires the activities of CDK-1 and multiple SCF (Skp1, Cul1, and F-box protein)-type E3 ubiquitin ligase subunits, including the conserved substrate adaptor protein SEL-10/Fbw7/Cdc4, suggesting that LIN-41 is a target of ubiquitin-mediated protein degradation; PMID 30206186
